Kinetic measurements of one enzymatic reaction
SARS-CoV-2: RNA-directed RNA polymerase (EC 2.7.7.48), rep (P0DTD1). Source: Remdesivir is a direct-acting antiviral that inhibits RNA-dependent RNA polymerase from severe acute respiratory syndrome coronavirus 2 with high potency (PMID 32284326).
  forward direction; rate law Michaelis-Menten; recombinant; pH 8, 30 °C; Vmax/Km(ara-ATP) 0.02 ± 0.01, Vmax 0.56 ± 0.031, Km(ara-ATP) 3.3e-05 ± 4.06e-06 M, concentration(ara-ATP) 0 to 0.0001 M, concentration(unknown compound) 1e-07 M

Reaction: RNA + ara-ATP <-> Diphosphate + RNA (SABIO-RK)